C1b-C1c:*-O1a:C1a+C1a-C1a+C1a
KEGG reaction class RC03249 (atom-type changes at the reaction centre, the different atoms and the matched atoms)

## Substrate-product pairs
Propan-2-ol / Propane

## Reactions
Propane + NADH + H+ + Oxygen <=> Propan-2-ol + NAD+ + H2O (R10702)
